Text mining of the figure suggests these Homo sapiens genes: RHO, EGF, CDK2, MTOR
Text mining of the figure suggests these Mus musculus genes: Rho, ras, Egf, Cdk2, Mtor

Caption: Statins inhibit HMG-CoA reductase, the rate-limiting enzyme in the mevalonate pathway that results in the synthesis of cholesterol and isoprenoids. Cholesterol is the sole precursor for sex steroid biosynthesis and has been shown to increase tumour androgen signalling and stimulate tumour growth in mouse models of prostate cancer. In addition, cholesterol is a key component of lipid rafts, which facilitate intracellular signalling processes by serving as organizing centres for the assembly of signalling molecules, such as the epidermal growth factor (EGF) and IL-6. EGF and IL-6 activate the PI3K AKT and JAK–STAT pathways, respectively, enhancing the transcription of genes involved in cholesterol homeostasis. The mevalonate pathway can also support prostate tumour growth via non-cholesterol-mediated mechanisms. For example, resulting isoprenoids, such as farnesyl pyrophosphate and geranyl pyrophosphate, facilitate recruitment of G-proteins Ras and Rho to the plasma membrane. High mevalonate levels suppress levels of the cyclin-dependent kinase inhibitor 1 (p21), thereby promoting cell cycle progression via activation of cyclin-dependent kinase 2 (CDK2) activity. SREBPs, sterol-regulatory-element-binding proteins.
Paper: The current evidence on statin use and prostate cancer prevention: are we there yet?. Mahmoud A. Alfaqih, et al. Nat Rev Urol. ;14(2):107-119. PMC5830185, F2
Pathway figure: Current evidence on statin use and prostate cancer prevention: are we there yet?
